Organism: Homo sapiens
Source: UniProt tissue, tissue

Members (9):
1. C1QL1, DBR1, DDO, DNAJC6, GFRAL, MYRF, SALL3, TNFAIP8L2, UBE2K

Category: Brainstem